Beneficial Effects of O-GlcNAc Stimulation in a Young Rat Model of Sepsis: Beyond Modulation of Gene Expression
Beneficial Effects of O-GlcNAc Stimulation in a Young Rat Model of Sepsis: Beyond Modulation of Gene Expression. Thomas Dupas, et al. Int J Mol Sci. 2022 Jun;23(12):6430. PMC9224386, F4

LPS injection promotes cytokine and inflammatory pathways. Transcriptome analyses were made from whole heart of rats injected with LPS (LPS) or saline (CTRL), and this allowed the identification of 13730 genes. Differentially expressed genes (DEGs) were selected by their fold change of expression (log2Ratio(LPS/CTRL) >1 or (log2Ratio(LPS/CTRL) >−1 and an adjusted p value < 0.05 using the R package “Deseq2”. KEGG (Kyoto Encyclopedia of Genes and Genomes) enrichments were conducted to decipher most impacted pathways. Represented here are 4 main pathways in the heart that were impacted by LPS injection in CTRL rats: the MAPK signaling pathway (rno04010), the JAK-STAT signaling pathway (rno04630), and the NF-κB signaling pathway (rno04064). Each DEGs expression in pathways is represented in a heatmap.

Possible Homo sapiens genes, matched automatically to the figure's text: ENG, RELA, CORIN, IL1A, CTRL, MAG, EDAR, BIK, MECOM, MAP2, CHUK, TRA, CAD, PIAS2, AN, STAM, BOC, MALL, IDE, AKT1, SOS2
